Cyproterone Acetate
Mus musculus, Comparative Toxicogenomics Database, MeSH D017373

Cyproterone Acetate results in increased expression of mRNA:
- Cyp2b10, Cyp2c55, Sult1d1 (PMID 28541575)

Cyproterone Acetate results in increased activity of protein:
- Nfe2l2, Nr1i3 (PMID 30203046)

Interactions in context:
- Cyproterone Acetate binds to and results in increased activity of NR1I2 protein (PMID 33049310)
- Cyproterone Acetate binds to and results in increased activity of PPARG protein (PMID 33049310)

Effects on cell and tissue processes:
- Cyproterone Acetate inhibits the reaction [EGF results in increased cell differentiation], in Wolffian Ducts (PMID 8912815)
- Cyproterone Acetate inhibits the reaction [[Androgens co-treated with EGF] results in increased cell population proliferation], in Fetus, Genitalia, Female (PMID 8912815)
- Cyproterone Acetate inhibits the reaction [Androgens results in increased cell population proliferation], in Fibroblasts, Cell Line (PMID 2936615)
- Cyproterone Acetate inhibits the reaction [EGF results in increased cell population proliferation], in Fetus, Genitalia, Female (PMID 8912815)
- Cyproterone Acetate inhibits the reaction [Testosterone results in increased cell population proliferation], in Mammary Glands, Animal, Cell Line, Tumor (PMID 2936615)
- Cyproterone Acetate results in decreased regulation of organ growth, in Epididymis (PMID 6234374)
- Cyproterone Acetate results in decreased regulation of organ growth, in Vas Deferens (PMID 6234374)
- Cyproterone Acetate results in decreased regulation of organ growth, in Seminal Vesicles (PMID 6234374)
- Cyproterone Acetate results in decreased regulation of organ growth, in Sebaceous Glands (PMID 6234374)
